Complex: CHRM2-GPRASP1 complex
Species: Homo sapiens
Database: CORUM
Description: GPCR-associated sorting proteins (GASPs) play an important role in the post-endocytic sorting of GPCRs. They mediate the degradation or recycling pathway, and regulate cell signaling transduction and other biological processes (PMID: 32952108).
Synonyms: M2-GASP1 complex
Functions: G protein-coupled receptor signaling pathway; G protein-coupled acetylcholine receptor signaling pathway
Cell line: SHSY-5Y cells
Purification: gst pull down
Reference: PMID 15086532

Subunits (2):
- CHRM2 (cholinergic receptor muscarinic 2): Muscarinic acetylcholine receptor M2
- GPRASP1 (G protein-coupled receptor associated sorting protein 1): G-protein coupled receptor-associated sorting protein 1
